Organism: Methanobacterium bryantii

Member: Triosephosphate isomerase, gene tpiA, UniProt O74025, EC 5.3.1.1
  D-glyceraldehyde 3-phosphate = dihydroxyacetone phosphate [RHEA:18585]
  Location: Cytoplasm
  Function: Involved in the gluconeogenesis. Catalyzes stereospecifically the conversion of dihydroxyacetone phosphate (DHAP) to D-glyceraldehyde-3-phosphate (G3P).
  Evidence for the pathway: by sequence model

Pathway: gluconeogenesis (carbohydrate biosynthesis) in Methanobacterium bryantii.
